Reaction: S-adenosyl-L-methionine:delta-tocotrienol 5-O-methyltransferase
KEGG reaction R10492

Equation
S-Adenosyl-L-methionine + delta-Tocotrienol <=> S-Adenosyl-L-homocysteine + beta-Tocotrienol

Compounds
  S-Adenosyl-L-methionine (C00019, C15H22N6O5S)
  S-Adenosyl-L-homocysteine (C00021, C14H20N6O5S)
  beta-Tocotrienol (C14154, C28H42O2)
  delta-Tocotrienol (C14156, C27H40O2)

Substrate-product pairs
  S-Adenosyl-L-methionine / S-Adenosyl-L-homocysteine (RC00003)
  beta-Tocotrienol / delta-Tocotrienol (RC01662)

Pathways
  Ubiquinone and other terpenoid-quinone biosynthesis (map00130)
  Metabolic pathways (map01100)
  Biosynthesis of secondary metabolites (map01110)

Modules
  Tocopherol/tocotorienol biosynthesis, homogentisate + phytyl/geranylgeranyl-PP => tocopherol/tocotorienol (M00112)

Enzymes
  tocopherol C-methyltransferase (EC 2.1.1.95)

Orthologs
  tocopherol O-methyltransferase (K05928): Arabidopsis G-TMT
